Curated chemical-gene interactions, Comparative Toxicogenomics Database
Organism: Mus musculus

Effects on cell and tissue processes:
- [Ro 48-8071 results in decreased positive regulation of cholesterol biosynthetic process] which results in increased abundance of the compound (PMID 16330322)

Compound: 2,3,22,23-dioxidosqualene (MeSH C015171)
